energy-coupling factor transport system ATP-binding protein
KEGG ortholog K16787
Symbol: ecfA2
EC: 7.-.-.-

Pathways
  ABC transporters (map02010)

Functional classification
  KEGG Orthology (KO) > Brite Hierarchies > Protein families: signaling and cellular processes > Transporters
  Transporters > ABC transporters, prokaryotic type > Metallic cation, iron-siderophore and vitamin B12 transporters > Energy-coupling factor transporter

Genes in model organisms
  Bacillus subtilis subsp. subtilis 168: cbiO
  Synechocystis sp. PCC 6803: slr0354

Cross-references
  COG: COG1122
  TC: 3.A.1.25 3.A.1.26 3.A.1.28

References
  Nelson KE et al. Evidence for lateral gene transfer between Archaea and bacteria from genome sequence of Thermotoga maritima. Nature 399:323-9 (1999) doi:10.1038/20601
  Karpowich NK and Wang DN. Assembly and mechanism of a group II ECF transporter. Proc Natl Acad Sci U S A 110:2534-9 (2013) doi:10.1073/pnas.1217361110
